Reaction: Acetyl-CoA + Fortimicin <-> Coenzyme A + N6'-Acetylfortimicin (SABIO-RK)

Enterococcus faecalis: Acyltransferases (EC 2.3.1), aacA-aphD (P0A0C2). Source: Prodigious substrate specificity of AAC(6')-APH(2''), an aminoglycoside antibiotic resistance determinant in enterococci and staphylococci (PMID 10021417).
  - Fortimicin + Acetyl-CoA => Coenzyme A + N6'-Acetylfortimicin; rate law Michaelis-Menten; recombinant; pH 7; kcat/Km(Fortimicin) 8.64e+04 M^-1 s^-1, concentration(Acetyl-CoA) 0.0001 M, Km(Fortimicin) 2.2e-06 ± 4e-07 M, kcat 0.19 ± 0.01 s^-1, concentration(unknown compound) 0.0008 mg/ml